An enzyme class
Reactions measured:
- H2O + N-Acetylglucosamine <-> Acetate + Glucosamine
- H2O + N,N'-Diacetylchitobiose <-> Acetate + N-Acetylchitobiose
- H2O + Tri-N-acetylchitotriose <-> Acetate + Di-N-acetylchitotriose

EC 3.5.1.136, N,N'-diacetylchitobiose non-reducing end deacetylase (SABIO-RK enzyme)
Other names: EC Classification 3.5.1.136
Class: Hydrolases > Acting on carbon-nitrogen bonds, other than peptide bonds > In linear amides